Beta-ketoadipate pathway in Acinetobacter calcoaceticus

Class: Aromatic compound metabolism

Sub-pathway: 5-oxo-4,5-dihydro-2-furylacetate from catechol
Step 1 of 3: Catechol 1,2-dioxygenase, UniProt P83715, EC 1.13.11.1
  catechol + O2 => cis,cis-muconate + 2 H(+) [RHEA:23852]
  Cofactors: Fe(3+)
  Function: Catalyzes the iron-dependent oxidation of catechol to cis,cis-muconate.
